patellamide A precursor peptide lacking leader peptide (cpd47711) in ModelSEED biochemistry

formula C37H58N9O7R2S2, charge 1; SMILES *C(=O)[C@H](*)NC(=O)[C@@H]1CSC([C@@H](NC(=O)[C@@H]2COC([C@@H](NC(=O)[C@@H]3CSC([C@@H](NC(=O)[C@H]4N=C([C@@H]([NH3+])[C@@H](C)CC)O[C@@H]4C)C(C)C)=N3)[C@@H](C)CC)=N2)C(C)C)=N1

MetaCyc CPD-22793

Formed in:
- H2O + patellamide A precursor peptide containing azoline residues <=> Peptides-holder + patellamide A precursor peptide lacking leader peptide (rxn57015)
Consumed in:
- patellamide A precursor peptide lacking leader peptide <=> N-Terminal amino acid + prepatellamide A containing thiazoline residues (rxn57755)